Candidate Homo sapiens genes, from OCR of the figure and alias matching: PLCB4, ADCY2, POMC, PRKCZ, PRKCQ, PRKCH, GHRL, PRKD3, PRKCA, PRKCD, PRKCB, PLCB2, PRKCI, GAST, PRKCE, PLCB1, NPY, PRKCG, PLCB3

Caption: These signaling pathways include the dominant growth hormone secretagogue-related PLC/PKC/IP3 pathway, hypothalamic ghrelin activation of NPY-containing neurons and inhibition of POMC neurons, and ghrelin augmentation of dopamine signaling, involving GHS-R1a/D1R heterodimerization, leading to a synergistic activation of AC2 via Gαs (D1Rcoupling) and βγ-subunits derived from Gαi (GHS-R1a coupling). DAG = diacylglycerol, IP3 =Inositol(1,4,5)triphosphate, POMC = pro-opiomelanocortin, D1R = dopamine receptor 1, AC2 = adenylyl cyclase-2
Paper: Ghrelin receptor signaling: a promising therapeutic target for metabolic syndrome and cognitive dysfunction. Wei-na Cong, et al. CNS Neurol Disord Drug Targets. ;9(5):557-563. PMC2967656, F1
Pathway figure: Ghrelin receptor signaling: a promising therapeutic target for metabolic syndrome and cognitive dysfunction
